# Dihydrotestosterone (made or released through SRD5A3)
Organism: Homo sapiens

Receptors in cell-cell communication lists:
AR (Androgen receptor): listed by CellPhoneDB v5; Signaling by Steroids; ligand-receptor